probable ferredoxin reductase (PA4331)

Organism: Pseudomonas aeruginosa PAO1
Location: Cytoplasmic
General function: oxidation-reduction process
Specific function: iron-sulfur cluster binding, electron carrier activity, oxidoreductase activity